References for The Low-affinity, Calcium-blocked, Nonspecific Cation Channel (NSC1) Family (TC 9.C.7)
============================================================

Bihler, H., C.L. Slayman, and A. Bertl. (1998). NSC1: a novel high-current inward rectifier for cations in the plasma membrane of Saccharomyces cerevisiae. FEBS Lett. 432: 59-64.
Bihler, H., C.L. Slayman, and A. Bertl. (2002). Low-affinity potassium uptake by Saccharomyces cerevisiae is mediated by NSC1, a calcium-blocked non-specific cation channel. Biochim. Biophys. Acta. 1558: 109-118.